Regulator: LZTS1 (leucine zipper tumor suppressor 1)
Species: Homo sapiens
Database: CollecTRI2
Regulator class: candidate transcription cofactor
Content: signed links from curated resources and from text mining of abstracts (ExTRI2); counts in brackets are statements of an increase or a decrease

Activated targets (4):
- CCND1 (cyclin D1): ExTRI2; PMID 25667121
- CDC25C (cell division cycle 25C): ExTRI2; PMID 17419986, 24525428, 17873519
- CDK1 (cyclin dependent kinase 1): ExTRI2; PMID 17419986
- CTNNB1 (catenin beta 1): ExTRI2; PMID 21419475

Repressed targets (6):
- VIM (vimentin): ExTRI2; PMID 21419475
- CDH1 (cadherin 1): ExTRI2 (1 up, 1 down); PMID 21419475
- AMT (aminomethyltransferase): ExTRI2; PMID 25667121
- SNAI2 (snail family transcriptional repressor 2): ExTRI2; PMID 21419475
- SNAI1 (snail family transcriptional repressor 1): ExTRI2; PMID 21419475
- MTOR (mechanistic target of rapamycin kinase): ExTRI2; PMID 25667121

Targets with no sign in the literature, given a positive sign by the database's default rules (1):
- LZTS2 (leucine zipper tumor suppressor 2): ExTRI2; PMID 11709705
